L-arabinose degradation via L-arabinitol in Rasamsonia emersonii (Thermophilic fungus) (Talaromyces emersonii)

Class: Carbohydrate degradation

Sub-pathway: D-xylulose 5-phosphate from L-arabinose (fungal route)
Step 2 of 5: L-arabinitol 4-dehydrogenase, gene lad, UniProt C5J3R8, EC 1.1.1.12
  L-arabinitol + NAD(+) = L-xylulose + NADH + H(+) [RHEA:16381] PMID:20111899
  Cofactors: Zn(2+)
  Function: Catalyzes the NAD-dependent oxidation of L-arabinitol to L-xylulose in the fungal L-arabinose catabolic pathway. L-arabinose catabolism is important for using plant material as a carbon source. NADP cannot act as a cosubstrate.
